A model for the action of DA synthesis pathway genes
Drosophila dopamine synthesis pathway genes regulate tracheal morphogenesis. Anita Hsouna, et al. Dev Biol. ;308(1):30-43. PMC1995089, Fig. 8

A model for the action of DA synthesis pathway genes. In wild-type cells (middle), the surface level of Btl/FGFR is modulated by endocytosis via the action of Shi/dynamin, while the stability of Shi/dynamin is regulated by DA, presumably through a DA-receptor mediated signaling event. In Pu or ple mutants (right), or when DA synthesis is blocked by 3-IT, Shi/dynamin level is reduced, resulting in over-accumulation of Btl/FGFR and ectopic migration. In Catsup mutants, or in the presence of exogenously added DA, the level of Shi/dynamin is increased, resulting in down-regulation of surface Btl/FGFR and reduced migration.

Candidate Drosophila melanogaster genes, from OCR of the figure and alias matching: bt, da, shi, shy, ple, pie, Catsup, Pu
